LINC01311 (Homo sapiens): relations recorded in Comparative Toxicogenomics Database

LINC01311 is affected by bisphenol A [PMID 31715268, 36232920].